MNXR96138: ADP/ATP transporter, chloroplast

Reaction: 3 PMF [side 1] + ATP [side 2] + ADP [side 1] = 3 PMF [side 2] + ATP [side 1] + ADP [side 2]
Mass and charge balanced. Transport between compartments.
Compounds:
- PMF (MNXM01; mnx:PMF), H, charge 1, SMILES [H+]
- ATP (MNXM3; chebi:30616), C10H12N5O13P3, charge -4, SMILES NC1=NC=NC2=C1N=CN2[C@@H]1O[C@H](COP(=O)([O-])OP(=O)([O-])OP(=O)([O-])[O-])[C@@H](O)[C@H]1O
- ADP (MNXM40333; chebi:456216), C10H12N5O10P2, charge -3, SMILES NC1=NC=NC2=C1N=CN2[C@@H]1O[C@H](COP(=O)([O-])OP(=O)([O-])[O-])[C@@H](O)[C@H]1O

The same reaction in each source database:
- BiGG ATP_3h_th (ADP/ATP transporter, chloroplast): ATP C10H12N5O13P3 [cytosol] + ADP C10H12N5O10P2 [chloroplast] + 3 H+ [chloroplast] = ADP C10H12N5O10P2 [cytosol] + 3 H+ [cytosol] + ATP C10H12N5O13P3 [chloroplast]
- BiGG ATP_3h_tm (ADP/ATP transporter, mitochondrial): ADP C10H12N5O10P2 [cytosol] + 3 H+ [cytosol] + ATP C10H12N5O13P3 [mitochondrion] = ATP C10H12N5O13P3 [cytosol] + ADP C10H12N5O10P2 [mitochondrion] + 3 H+ [mitochondrion]
- ModelSEED rxn34197 (ADP/ATP transporter, glyxoxysome; ADP/ATP transporter; R_ATP(3h)tg): ATP [outside] + ADP [inside] + 3 H+ [inside] = ATP [inside] + ADP [outside] + 3 H+ [outside]
- ModelSEED rxn34198 (ADP/ATP transporter, chloroplast; ADP/ATP transporter; R_ATP(3h)thr): ATP [outside] + ADP [inside] + 3 H+ [inside] = ATP [inside] + ADP [outside] + 3 H+ [outside]
- ModelSEED rxn34199 (ADP/ATP transporter, mitochondrial; ADP/ATP transporter; R_ATP(3h)tm): ATP [outside] + ADP [inside] + 3 H+ [inside] = ATP [inside] + ADP [outside] + 3 H+ [outside]
